C11orf63: innate immunity interactions
Curated in InnateDB. Organism: Homo sapiens.

- APP physically associates with C11orf63 (physical association). protein array, PMID 21832049